# Klrb1f
Organism: Mus musculus
Protein name: Killer cell lectin-like receptor subfamily B member 1F

Ligands in cell-cell communication lists:
- Clec2d (C-type lectin domain family 2 member D): listed by CellChatDB v2, OmniPath ligrecextra; CLEC signalling; cell-cell contact; PMID 24223577, 29721382, 14990792, 36028489, 26147876, 12858173
- Clec2h (C-type lectin domain family 2 member H): listed by CellChatDB v2, OmniPath ligrecextra; CLEC signalling; cell-cell contact; PMID 24223577, 29721382, 14990792, 36028489, 26147876, 12858173
- Clec2i (C-type lectin domain family 2 member I): listed by CellChatDB v2, ConnectomeDB2025; CLEC signalling; cell-cell contact; PMID 24223577, 12858173
- Clec2e (C-type lectin domain family 2 member E): listed by CellChatDB v2; CLEC signalling; cell-cell contact; PMID 24223577
- Clec2f (C-type lectin domain family 2 member F): listed by CellChatDB v2; CLEC signalling; cell-cell contact; PMID 24223577
- Clec2g (C-type lectin domain family 2 member G): listed by CellChatDB v2; CLEC signalling; cell-cell contact; PMID 24223577
- F5CSM8: listed by OmniPath ligrecextra; PMID 24223577, 29721382, 14990792, 36028489, 26147876, 12858173
- H7BWZ4: listed by OmniPath ligrecextra; PMID 24223577, 29721382, 14990792, 36028489, 26147876, 12858173